Pathway figure: Proposed model of HNE disposal pathways
Paper: HNE catabolism and formation of HNE adducts are modulated by beta oxidation of fatty acids in the isolated rat heart. Qingling Li, et al. Free Radic Biol Med. ;58:35-44. PMC3723455, F8
Candidate Homo sapiens genes, from OCR of the figure and alias matching: SLC25A20, GRHPR, ELANE

Caption: Proposed model of HNE disposal pathways. In addition to the well-established detoxification pathways for HNE, catabolism through fatty acid β oxidation serves as an important downstream pathway of HNE disposal. The catabolism of HNE is blocked under conditions where fatty acid β oxidation is inhibited under pathological conditions such as ischemia/reperfusion or when the heart is exposed to elevated concentrations of lipid. Diminished catabolism of HNE through β oxidation leads to a greater burden of disposal through detoxification pathways and an enhanced accumulation of HNE-modified protein, lipid and DNA. CAC; citric acid cycle.
